Organism: Homo sapiens

Regulation collected from pathway and interaction resources:
- FOXP3 (Forkhead box protein P3) regulates transcription of [this gene product] [HTRIdb; PMID 20554955]

Intercellular roles and location: cell surface, plasma membrane, receptor, transmembrane

Target: OR4D1
Identifier: Q15615
Protein name: Olfactory receptor 4D1